Regulated entity: CDH10
Type: protein
Organism: Homo sapiens
Identifier: Q9Y6N8
Protein name: Cadherin-10

Curated causal relations that act on it:
1. calcium(2+) (small molecule) up-regulates the activity of CDH10 by chemical activation.
  Evidence (PMID 22535893; Homo sapiens): Cadherins are Ca(2+)-dependent cell-cell adhesion molecules that play critical roles in animal morphogenesis.